Reaction: NAD+ + Polyphosphate <-> NADP+ + Polyphosphate (SABIO-RK)

Bacillus subtilis: NAD+ kinase (EC 2.7.1.23), ppnKA (O31612). Source: Allosteric regulation of Bacillus subtilis NAD kinase by quinolinic acid (PMID 12897004).
  NAD+ + Polyphosphate => Polyphosphate + NADP+; activated by Pyridine-2,3-dicarboxylate; rate law Hill Cooperativity; recombinant; pH 7.8, 25 °C; concentration(NAD+) 0.005 M, S_half(Polyphosphate) 0.0002 ± 8e-05 M, kcat 0.064 ± 0.088 s^-1, kcat/Km(Polyphosphate) 320 M^-1 s^-1, concentration(Polyphosphate) 0 to 0.002 M, concentration(Pyridine-2,3-dicarboxylate) 0.0002 M, Vmax 5.333e-07 ± 1.5e-06 katal g^-1, Hill coefficient(Polyphosphate) 1.2 ± 0.07
  Polyphosphate + NAD+ => NADP+ + Polyphosphate; rate law Hill Cooperativity; recombinant; pH 7.8, 25 °C; Vmax 5.333e-07 ± 1.333e-06 katal g^-1, concentration(Polyphosphate) 0 to 0.002 M, concentration(NAD+) 0.005 M, kcat/Km(Polyphosphate) 140 M^-1 s^-1, kcat 0.064 ± 0.09 s^-1, S_half(Polyphosphate) 0.00045 ± 8e-05 M, Hill coefficient(Polyphosphate) 2 ± 0.1
Mycobacterium tuberculosis: NAD+ kinase (EC 2.7.1.23), ppnK (P9WHV7). Source: Characterization of Mycobacterium tuberculosis NAD kinase: functional analysis of the full-length enzyme by site-directed mutagenesis (PMID 15182203).
  NAD+ + Polyphosphate => NADP+ + Polyphosphate; rate law Hill Cooperativity; recombinant; pH 6.5, 37 °C; S_half(NAD+) 0.0012 ± 5e-05 M, Vmax 6.333e-05 ± 1.667e-06 mol s^-1 g^-1, concentration(NAD+) 0 to 0.01 M, Hill coefficient(NAD+) 1.2 ± 0.02, concentration(Polyphosphate) 0.005 M
  Polyphosphate + NAD+ => NADP+ + Polyphosphate; S_half(NAD+) 0.0014 ± 0.0001 M, Vmax 5.833e-05 ± 3.333e-06 mol s^-1 g^-1, concentration(Polyphosphate) 0.005 M, concentration(NAD+) 0 to 0.01 M, Hill coefficient(NAD+) 1.5 ± 0.02
  Polyphosphate + NAD+ => NADP+ + Polyphosphate; S_half(NAD+) 0.0021 ± 5e-05 M, Vmax 4.167e-05 ± 8.333e-07 mol s^-1 g^-1, concentration(Polyphosphate) 0.005 M, concentration(NAD+) 0 to 0.01 M, Hill coefficient(NAD+) 1.4 ± 0.02
  NAD+ + Polyphosphate => NADP+ + Polyphosphate; concentration(Polyphosphate) 0.005 M, S_half(NAD+) 0.0038 ± 2e-05 M, concentration(NAD+) 0 to 0.01 M, Hill coefficient(NAD+) 1.5 ± 0.01, Vmax 3.667e-05 ± 3.333e-07 mol s^-1 g^-1
  Polyphosphate + NAD+ => Polyphosphate + NADP+; rate law Hill Cooperativity; recombinant; pH 6.5, 37 °C; Hill coefficient(Polyphosphate) 1.4 ± 0.02, concentration(Polyphosphate) 0 to 0.005 M, S_half(Polyphosphate) 0.0013 ± 0.0001 M, concentration(NAD+) 0.01 M, Vmax 6.333e-05 ± 3.333e-07 mol s^-1 g^-1
  Polyphosphate + NAD+ => NADP+ + Polyphosphate; concentration(Polyphosphate) 0 to 0.005 M, concentration(NAD+) 0.01 M, Vmax 5.833e-05 ± 3.333e-07 mol s^-1 g^-1, Hill coefficient(Polyphosphate) 1.4 ± 0.05, S_half(Polyphosphate) 0.0013 ± 5e-05 M
  NAD+ + Polyphosphate => Polyphosphate + NADP+; S_half(Polyphosphate) 0.0015 ± 5e-05 M, Vmax 4.167e-05 ± 3.333e-07 mol s^-1 g^-1, concentration(Polyphosphate) 0 to 0.005 M, concentration(NAD+) 0.01 M, Hill coefficient(Polyphosphate) 1.4 ± 0.02
  NAD+ + Polyphosphate => Polyphosphate + NADP+; Hill coefficient(Polyphosphate) 1.4 ± 0.02, S_half(Polyphosphate) 0.0015 ± 5e-05 M, concentration(NAD+) 0.01 M, Vmax 3.333e-05 ± 3.333e-07 mol s^-1 g^-1, concentration(Polyphosphate) 0 to 0.005 M